Candidate Homo sapiens genes, from OCR of the figure and alias matching: ATRIP, ATR, FANCA, FANCI, FANCE
Candidate Mus musculus genes, from OCR of the figure and alias matching: Atrip, Atr, Fanca, Fanci, Fance

Caption: RAD17 functions as a clamp loader for the RAD9-RAD1-HUS1 trimer. This trimer acts as a ring that can slide on DNA to act as a sensor of DNA damage, and activates ATR in response to replication stress or blockage of replication forks by DNA damage. RPA is a single-strand DNA binding protein that independently recruits the ATRIP-ATR complex through direct binding of RPA to ATRIP. ATR then activates the downstream Chk1 kinase by phosphorylating it. Claspin also forms a ring-like structure that can slide on DNA and which is required for phosphorylation of Chk1 by ATR. ATR also phosphorylates a large number of other DNA damage response proteins, including RAD17 and RAD9. (B) ATR or Chk1-dependent phosphorylation of multiple FA proteins, including FANCA, FANCE, FANCDD2, and FANCDI, may regulate their recruitment to sites of replication stress. Phosphorylation of FANCA, FANCI, and FANCD2 by ATR ultimately upregulates monoubiquitination of FANCD2 and FANCI in response to replication stress or DNA damage. The stability of FANCE, a member of the FA nuclear core complex, is regulated by Chk1-mediated phosphorylation.
Paper: Fanconi Anemia Proteins and Endogenous Stresses. Qishen Pang, et al. Mutat Res. ;668(1-2):42-53. PMC2919370, F4
Pathway figure: Fanconi Anemia Proteins and Endogenous Stresses
